Igfbp4
Organism: Mus musculus
Protein name: Insulin-like growth factor-binding protein 4

Ligands in cell-cell communication lists:
1. Igf1 (Insulin-like growth factor 1): listed by Yuzwa 2016